HLA-DRB1: innate immunity interactions
Curated in InnateDB. Organism: Homo sapiens.

- Complex of 4 interactors (physical association). surface plasmon resonance, PMID 21131964